Pathway figure: Pathway enrichment map of KEGG enrichment analysis of 28 AdCy4-related genes
Paper: ADCY4 promotes brain metastasis in small cell lung cancer and is associated with energy metabolism. Yidan Sun, et al. Heliyon. 2024 Apr 15;10(7). PMC11001775, F7

Caption: Pathway enrichment map of KEGG enrichment analysis of 28 AdCy4-related genes. (A) Nicotine addiction pathway enrichment map. (B) Prolactin signaling pathway; (C) Enrichment map of Neuroactive ligand-receptor interaction pathway; (D) Concentration map of Bile secretion pathway. (E) Concentration map of GABAergic synapse pathway
